SynGO synapse annotation of Nedd4
Organism: Rattus norvegicus
Type: Gene Ontology causal activity model
Rationale: Figure 4. Nedd4-1 interacts with and regulates surface expression of GluA1. Literal: "When we resolved these IPs on Western blots and probed them with anti-GluA1 antibodies, we found GluA1 to be present in the Nedd4-1 precipitates. Similarly, when we immunoprecipitated GluA1 from mature hippocampal lysates, we found Nedd4-1 to be present in the GluA1 precipitates (Fig. 4A). Together, these results indicate that Nedd4-1 associates with GluA1, providing an opportunity for it to ubiquitinate and regulate the trafficking of GluA1-containing AMPARs in hippocampal neurons. "Neurons, at DIV15-18, were infected with Sindbis virus expressing either GFP alone (control) or coexpressing GFP with HA-tagged Nedd4-1. Infection time was limited to 18-22 h to limit cell toxicity. Cells were then labeled with antibodies directed against surface GluA1, permeabilized, and labeled with anti-HA antibodies to detect Nedd4-1-positive cells. Compared with uninfected neurons or GFP-control cells, neurons expressing HA-Nedd4-1 showed a significant loss in surface GluA1 immunofluorescence from the dendritic plasma membrane (1 ± 0.03 for GFP, 0.7 ± 0.03 for Nedd4-1, *p <0.001, unpaired Student's t test), indicating that increased expression of Nedd4-1 decreased surface populations of GluA1-containing AMPARs (Fig. 4B)" "To determine whether the Nedd4-1-induced decrease in surface AMPARs affected synaptic AMPARs, we recorded spontaneous mEPSCs from GFP (control) or Nedd4-1-infected neurons. We observed a significant decrease in mEPSC amplitude in neurons expressing Nedd4-1 compared with control neurons (23.4±1.4 pA for GFP, 17.6±1.3 pA for Nedd4-1) (Fig. 4C--F), whereas the mEPSC frequency was not significantly different between conditions (0.69 ± 0.24 s interevent interval for GFP, 0.59 ± 0.15 s for Nedd4-1) (Fig. 4G)." Figure 5. Overexpression of Nedd4-1 causes increased trafficking of surface GluA1-containing AMPARs to the lysosome. Literal: "we briefly surface labeled hippocampal neurons with anti-GluA1 antibodies before the addition of GFP- or Nedd4-1-expressing Sindbis virus. To one set of infected neurons, we also applied leupeptin (200μg/ml) to block lysosomal degradation. After 18-22 h, we fixed the neurons, blocked any remaining surface GluA1 antibody with unconjugated secondary antibodies, permeabilized the cells, and labeled the population of internalized GluA1. GFP-expressing neurons, with or without leupeptin, showed minimal levels of internalized GluA1 immunofluorescence (Fig. 5A,B). However, in neurons expressing Nedd4-1 in which lysosomal degradation was inhibited by leupeptin, there was a dramatic accumulation of internalized GluA1 in both the soma and dendrites. This accumulation did not occur in Nedd4-1-infected neurons if leupeptin was not added (1.8 ± 0.18 for Nedd4-1 ± leupeptin to 1 ± 0.13 for control, 1 ± 0.07 for control ± leupeptin, and 0.9 ± 0.10 for Nedd4-1). A significant portion of internalized GluA1 puncta colocalized with late endosomal/lysosomal compartments, visualized with anti-Lamp1 antibodies, in Nedd4-1-expressing neurons when compared with control neurons (2.8 ± 0.45 for Nedd4-1 + leupeptin to 1 ± 0.22 for control + leupeptin and 0.9±0.12 for Nedd4-1 + leupeptin with random Lamp1 signal) (Fig. 5C). These results indicate that expression of Nedd4-1 in hippocampal neurons targets endogenous AMPARs to late endosomal/lysosomal compartments." Figure 6 B, C. Loss of Nedd4-1 inhibits AMPA-mediated but not NMDA-mediated endocytosis of GluA1-containing AMPARs Literal: "To test this, we examined AMPA-induced internalization ofAMPARs in control and Nedd4-1 shRNA-expressing hippocampal neurons. As expected, AMPA produced robust internalization of GluA1 in control neurons (1 ± 0.10 for control to 1.6 ± 0.19 for control ± AMPA) (Fig. 6B,C). In contrast, Nedd4-1 shRNAexpressing neurons showed a significant inhibition of AMPAinduced AMPAR internalization (0.7±0.12 for RNAi and 0.5± 0.07 for RNAi + AMPA). Strikingly, RNAi-expressing neurons were still able to internalize GluA1 in response to NMDA at levels similar to control neurons exposed to NMDA (1±0.10 for RNAi to 1.3 ± 0.10 for RNAi ± NMDA and 1.4 ± 0.10 for control + NMDA) (Fig. 6B,D). Importantly, coexpression of pSuper-RNAi with Nedd4-1 resist rescued the ability of the neurons to endocytose GluA1-containing AMPARs in response to AMPA (1 ± 0.12 for Nedd4-1resist to 1.4 ± 0.16 for Nedd4- 1resist + AMPA,*p<0.05, unpaired Student's t test) (Fig. 6B). This indicates that Nedd4-1 mediates AMPAR internalization after direct AMPAR activation but is not required for NMDA-dependent endocytosis and suggests that Nedd4-1 is crucial for mediating AMPAR internalization and trafficking to the lysosome." Figure 7. Ubiquitination of GluA1-containing AMPARs is upregulated in aged neurons but blocked by loss of Nedd4-1. Literal: "We infected neurons at DIV9 with Nedd4-1 RNAi lentivirus or lentivirus expressing GFP alone as a control. At DIV14, neurons were treated with AMPA (100 μM, 10 min) and lysed, and GluA1 was isolated by immunoprecipitation (Fig. 7A,B). Whereas AMPA induced significant ubiquitination of GluA1 in DIV14 control neurons as observed previously (Fig. 1), ubiquitination of GluA1 was completely abolished in cultures lacking Nedd4-1 (3.0 ± 0.4 for DIV14 AMPA to 1 ± 0.2 for DIV14 control and 1.3 ± 0.4 for DIV14 RNAi ± AMPA). While performing these experiments, we observed that, in older neurons (DIV35), GluA1 was significantly ubiquitinated under control conditions, at levels similar to ubiquitination of GluA1 induced by application of AMPA in younger neurons (3.4 ± 1 for DIV35 control and 2.8 ± 0.7 for DIV35 AMPA to 3.0±0.4 for DIV14 AMPA). Furthermore, this increase in GluA1 ubiquitination in older neurons was still dependent on the presence of Nedd4-1, because loss of Nedd4-1 as a result of expression of Nedd4-1 RNAi lentivirus for 5 d resulted in significantly decreased GluA1 ubiquitination levels similar to that of younger untreated neurons (1.0 ± 0.3 for DIV35 RNAi + AMPA to 1 ± 0.2 for DIV14 control). These results suggest that factors, such as increased AMPAR activation or Nedd4-1 ligase activity, may change in neurons as they age, resulting in increased Nedd4-1- mediated AMPAR ubiquitination.". Experimental description: Literal from M&M: "Hippocampal cultures. Rat dissociated hippocampal or hippocampal and cortical cultures from postnatal day 1 were plated onto poly-D lysine-coated coverslips, 35 mm dishes (Mattek), or six-well plastic dishes and maintained in B27 supplemented Neurobasal media (Invitrogen) until days in vitro (DIV) 14 -38." - Species of overexpressed protein was not stated in the paper. Rat species was selected based on shRNA experiments in rat neurons.

Annotated activities:
1. activity of Nedd4 [RNAi, cell fractionation, cell-based assay, confocal microscopy, electrophysiology assay, over expression analysis, qualitative western immunoblotting: PMID 21148011]
   part of: regulation protein catabolic process at postsynapse (occurs in glutamatergic synapse (part of hippocampal formation)) [PMID 21148011]

Gene products: Nedd4